Relations of Homo sapiens ZNRD2-DT in Comparative Toxicogenomics Database, through Pathway Commons

ZNRD2-DT is affected by methylisothiazolinone [PMID 31629900]; mono(2-ethylhexyl) phthalate [PMID 29385630]; sodium arsenite [PMID 29301061].